One subsystem of Published model iRS1563, a genome-scale metabolic model of Zea mays: 1 reaction and 1 gene.
The model file names no subsystems; reactions are grouped by the subsystem or pathway that their identifiers have in BiGG, VMH, KEGG or MetaCyc, so a group may be only a fragment of its pathway.

reaction | equation | compartment | EC | gene rule | PMID
(S)-alpha-hydroxyglutarate dehydrogenase | NADH + 2-Oxoglutarate + H+ → NAD+ + 2-Hydroxyglutarate | cytoplasm | - | GRMZM2G410515 | -

Subsystem: L-glutamate degradation V (via hydroxyglutarate)